MNXR162365: Transport of ProTrpThr, Extracellular

Reaction: PMF (MNXM01) [side 1] + Pro-Trp-Thr (MNXM744863) [side 1] = PMF (MNXM01) [side 2] + Pro-Trp-Thr (MNXM744863) [side 2]
Mass and charge balanced. Transport between compartments.
Compounds:
- PMF (MNXM01; mnx:PMF), H, charge 1, SMILES [H+]
- Pro-Trp-Thr (MNXM744863; chebi:162729), C20H26N4O5, charge 0, SMILES C[C@@H](O)[C@H](NC(=O)[C@H](CC1=CNC2=C1C=CC=C2)NC(=O)[C@@H]1CCCN1)C(=O)O

The same reaction in each source database:
- BiGG PROTRPTHRt (Transport of ProTrpThr, Extracellular): H+ [cytosol] + Prolyl-Tryptophanyl-Threonine [cytosol] = H+ [extracellular] + Prolyl-Tryptophanyl-Threonine [extracellular]
- VMH PROTRPTHRt: h [extracellular] + Prolyl-Tryptophanyl-Threonine [extracellular] => h [cytosol] + Prolyl-Tryptophanyl-Threonine [cytosol]
